3,4-dichlorophenol
Homo sapiens, Comparative Toxicogenomics Database, MeSH C043374

3,4-dichlorophenol results in increased activity of protein:
- RXRB (PMID 18207673)
